Organism: Arabidopsis thaliana
Source: AGRIS AtRegNet

Activated targets (1):
- VND7 (AT1G71930), vascular related NAC-domain protein 7: direct, PMID 25265867

Targets with no stated sign (1):
- PGSIP1 (AT3G18660), plant glycogenin-like starch initiation protein 1: direct, Taylor-Teeples et al. 2014, PMID 25533953

Regulon: GATA12 regulon
Regulator gene: AT5G25830, GATA transcription factor 12
